# Dextrin
KEGG compound C00721

## Properties
- Formula: (C12H20O10)n

## Reactions
- Dextrin + H2O <=> D-Glucose + Dextrin (R01791, EC 3.2.1.10, 3.2.1.3)
- Starch + H2O <=> Dextrin + Starch (R02108, EC 3.2.1.1)
- Starch <=> Dextrin + Maltose (R02112, EC 3.2.1.1, 3.2.1.133)

## Pathways
- Starch and sucrose metabolism (map00500)
- Metabolic pathways (map01100)
- Biosynthesis of secondary metabolites (map01110)

## Comment
- Same as: D00084 D06507 G10545

## Cross-references
- CAS: 9004-53-9
- PubChem: 3987
- NIKKAJI: J578.995H
